Pathway figure: d4E-BP is an important downstream effector of the dFOXO phenotype
Paper: Starvation and oxidative stress resistance in Drosophila are mediated through the eIF4E-binding protein, d4E-BP. Gritta Tettweiler, et al. Genes Dev. 2005 Aug 15;19(16):1840-1843. PMC1186182, F5
Candidate Homo sapiens genes, from OCR of the figure and alias matching: PIK3CG, PIK3CA, PIK3CD, PIK3R5, PIK3R4, CD36, PIK3R6, PIK3CB, PIK3R3

Caption: d4E-BP is an important downstream effector of the dFOXO phenotype. Under oxidative stress, dFOXO becomes dephosphorylated, and enters the nucleus to activate d4E-BP transcription. Amino acid starvation inhibits the dTOR pathway in the larval fat body, which results in suppression of the Inr/PI3K pathway in peripheral tissues. This affects d4E-BP regulation in two ways. First, suppression of Inr/PI3K signaling leads to inactivation of dAkt. Consequently, dAkt cannot phosphorylate dFOXO, resulting in enhanced transport of dFOXO to the nucleus and transcriptional activation of d4E-BP. Also, the d4E-BP kinase dTOR is a downstream target of the PI3K pathway. Under starvation, dTOR is inactive, such that d4E-BP does not become phosphorylated, and can interact with eIF4E. Thus, amino acid starvation increases both the protein level and activity of d4E-BP, which results in repression of cap-dependent translation.
